Text mining of the figure suggests these Homo sapiens genes: TSLP, IL33, IL16, NEB, STAT3, AHR

Caption: Oxidative stress leads to impaired GR function through proinflammatory signaling. (A) Ozone inhalation generates ROS inducing release of alarmins through lipid peroxidation and proinflammatory activation of immune cells in the respiratory mucosal tissue. (B) IL-1β, IL-6, and IL-23 activate the RORγt proinflammatory signaling pathway that leads to mRNA activation of the IL-17A and IL-22 genes. The IL-1 family of cytokines and the related IL-33 together with IL-17A and IL-22 induce influx and activation of neutrophils (, ). In turn, activated neutrophils in the airway mucosal tissue will release more ROS. (C) Proinflammatory signaling activates NF-kB that in turn inhibits expression and function of the GR. Diminished GR function further activates NF-kB forming a vicious proinflammatory cycle. (D) The GR uses non-canonical transactivation of the surfactant protein D gene (sftpd) through STAT3. GR function impairment in alveolar type II epithelial cells leads to inhibition of the immunoprotective SP-D. (E) NF-kB inhibits expression of the GR and interferes with GR function through a.) inhibition of GR nuclear translocation b.) steric hindrance of nGRE binding, and c.) interference with transcription factor “tethering”.
Paper: Ozone-Induced Oxidative Stress, Neutrophilic Airway Inflammation, and Glucocorticoid Resistance in Asthma. Chioma Enweasor, et al. Front Immunol. 2021;12:631092. PMC7952990, Figure 1
Pathway figure: Oxidative stress leads to impaired GR function through proinflammatory signaling
